benzoxazolone
Homo sapiens, Comparative Toxicogenomics Database, MeSH C017057

Benzoxazolone results in decreased activity of protein:
- CYP1A2 (PMID 15916432)
